Left side:
- a N(2),3-etheno-2'-deoxyguanosine in double-stranded DNA: GENERIC:20175; reactive part N(2),3-etheno-dGMP residue (CHEBI:233192)
- H2O [water]: CHEBI:15377; formula H2O, charge 0; SMILES O
Right side:
- N(2),3-ethenoguanine [N2,3-ethenoguanine]: CHEBI:134095; formula C7H5N5O, charge 0; SMILES O=c1[nH]c2nccn2c2[nH]cnc12
- a 2'-deoxyribose 5'-monophosphate in double-stranded DNA: GENERIC:14231; reactive part a 2'-deoxyribose 5'-monophosphate residue (CHEBI:139095)
Reaction SMILES (left to right): *O[C@H]1C[C@H](N2C=NC3=C2N2C=CN=C2NC3=O)O[C@@H]1COP(*)(=O)[O-].[H]O[H]>>O=C1N/C2=N/C=C\N2C2=C1N=CN2.*O[C@H]1CC(O)O[C@@H]1COP(*)(=O)[O-]
Status: approved, chemically balanced.

Literature: PMID:8302827, PMID:1409640

These participants make up RHEA:83623: a N(2),3-etheno-2'-deoxyguanosine in double-stranded DNA + H2O = N(2),3-ethenoguanine + a 2'-deoxyribose 5'-monophosphate in double-stranded DNA
